OR4C13 (Homo sapiens): relations recorded in Comparative Toxicogenomics Database
Pathway Commons computed the links between genes from records about chemicals. Many just mean that two genes share a chemical or a treatment in the cited papers.

OR4C13 is affected by CGP 52608 [PMID 28238834]; aflatoxin B1 [PMID 27153756]; atrazine [PMID 22378314].
OR4C13 is in a complex with RORA.